A pathway curated in 2 organisms.

Members:
- GDP-mannose:glycolipid 4-beta-D-mannosyltransferase (EC 2.4.1.251), 2 proteins: beta-D-GlcA-(1->2)-alpha-D-Man-(1->3)-beta-D-Glc-(1->4)-alpha-D-Glc-di-trans,octa-cis-undecaprenyl diphosphate + GDP-alpha-D-mannose = beta-D-Man-(1->4)-beta-D-GlcA-(1->2)-alpha-D-Man-(1->3)-beta-D-Glc-(1->4)-alpha-D-Glc-di-trans,octa-cis-undecaprenyl diphosphate + GDP + H(+)
- UDP-glucuronate:glycolipid 2-beta-glucuronosyltransferase (EC 2.4.1.264), 2 proteins: alpha-D-Man-(1->3)-beta-D-Glc-(1->4)-alpha-D-Glc-1-di-trans,octa-cis-undecaprenyl diphosphate + UDP-alpha-D-glucuronate = beta-D-GlcA-(1->2)-alpha-D-Man-(1->3)-beta-D-Glc-(1->4)-alpha-D-Glc-di-trans,octa-cis-undecaprenyl diphosphate + UDP + H(+)
- UDP-glucose:undecaprenyl-phosphate glucose-1-phosphate transferase (EC 2.7.8.31), 1 protein: di-trans,octa-cis-undecaprenyl phosphate + UDP-alpha-D-glucose = alpha-D-glucosyl di-trans,octa-cis-undecaprenyl diphosphate + UMP

Pathway: xanthan biosynthesis (glycan biosynthesis).
